Pathway figure: Schematic illustration linking hyperglycemia-induced reactive oxygen species (ROS) overproduction with Ang-2–dependent vasoregression and combined ischemia/hypoxia-induced angiogenesis
Paper: Diabetic Retinopathy: Targeting Vasoregression. Hans-Peter Hammes, et al. Diabetes. 2011 Jan;60(1):9-16. PMC3012202, FIG. 5
Possible Homo sapiens genes, matched automatically to the figure's text: PGF, VEGFA, VEGFC, VEGFD, VEGFB

Caption: Schematic illustration linking hyperglycemia-induced reactive oxygen species (ROS) overproduction with Ang-2–dependent vasoregression and combined ischemia/hypoxia-induced angiogenesis. In healthy retinal capillaries, proper pericyte coverage ensures endothelial cell survival and integrity of blood-retinal barrier by Ang-1/Tie-2 signaling. Chronic hyperglycemia induces cell damage and upregulation of Ang-2 in retinal endothelial cells and Müller cells (MC), leading to retinal pericyte detachment, migration, apoptosis, and progressive vasoregression. Occluded remnants of capillaries are no longer perfused, leading to the upregulation of survival/growth factors such as VEGF. During the later stages, which is not represented in rodent models, increased expression of hypoxia-induced VEGF and increased Ang-2 levels lead to preretinal neovascularization. HXP, hexosamine pathway; EC, endothelial cell. (A high-quality color representation of this figure is available in the online issue.)
